# hsa-miR-4671-3p

Organism: Homo sapiens
Source: miRTarBase
Content: experimentally tested microRNA to target interactions; genes are those of the organism named

Weak evidence from HITS-CLIP, PMID 19536157 (1):
- ABHD15 (abhydrolase domain containing 15)

Weak evidence from HITS-CLIP, PMID 23313552 (2):
BTG1 ZNF529

Weak evidence from HITS-CLIP, PMID 23706177 (1):
- UBL3 (ubiquitin like 3)

Weak evidence from HITS-CLIP, PMID 23824327 (5):
C4orf36, IRF1, RBM23, RBM27, UEVLD

Weak evidence from PAR-CLIP, HITS-CLIP, PMID 21572407 (1):
- POP7 (POP7 ribonuclease P/MRP subunit)

Weak evidence from PAR-CLIP, PMID 20371350 (9):
- ABCD2 (ATP binding cassette subfamily D member 2)
- DLC1 (DLC1 Rho GTPase activating protein)
- HPRT1 (hypoxanthine phosphoribosyltransferase 1)
- MYLIP (myosin regulatory light chain interacting protein)
- RNF11 (ring finger protein 11)
- RO60 (Ro60, Y RNA binding protein)
- SRSF2 (serine and arginine rich splicing factor 2)
- ZNF107 (zinc finger protein 107)
- ZNF678 (zinc finger protein 678)

Weak evidence from PAR-CLIP, PMID 21572407 (31):
ACVR1 AKIRIN2 DAPK1 TSPAN3 ACBD5 CLCN3 SUN2 JMY RBM43 ZNF620 TRIM4 LIPA UBE2D2 OTUD3 SEC23B CBY1 PRUNE2 ZIC5 VPS37A DEPDC1 PHAF1 PPP1R14C ASB16 ENPP5 PTPRG
ARHGEF26 MB21D2 USP13 PURG SFTPA1 TRPC3

Weak evidence from PAR-CLIP, PMID 22012620 (13):
PAFAH1B2 SAR1B CAPRIN2 CDC50A MALT1 NUP58 TRIM71 LEFTY1 KCTD10 CDK19 DSTYK ESRP2 DIAPH2

Weak evidence from PAR-CLIP, PMID 22100165 (4):
ZNF75A, FLT1, RAP1A, UQCRB

Weak evidence from PAR-CLIP, PMID 23446348 (10):
- PHF12 (PHD finger protein 12)
- CEP170 (centrosomal protein 170)
- LMLN (leishmanolysin like peptidase)
- MTPN (myotrophin)
- ZNF154 (zinc finger protein 154)
- CALM2 (calmodulin 2)
- SPART (spartin)
- MSANTD4 (Myb/SANT DNA binding domain containing 4 with coiled-coils)
- ZMAT3 (zinc finger matrin-type 3)
- UBBP4 (ubiquitin B pseudogene 4)

Weak evidence from PAR-CLIP, PMID 23592263 (16):
ELL2, ZNF24, THRA, WIPF2, MMGT1, OSBP, ZBTB7B, TMOD3, NKAPD1, TPP1, PNRC1, CSNK1A1, ZNF800, UBB, PDZD11, SERINC3

Weak evidence from PAR-CLIP, PMID 24398324 (5):
CLIP1, MID1IP1, PLEKHF2, ESR1, NRBF2

Weak evidence from PAR-CLIP, PMID 26701625 (2):
ADD1, ZBTB7A

Weak evidence from PAR-CLIP, PMID 27292025 (2):
- SLC10A3 (solute carrier family 10 member 3)
- ABCG8 (ATP binding cassette subfamily G member 8)
